CRBN+CUL4A+DDB1+RBX1
Organism: Homo sapiens
Identifier: complex of P62877_Q13619_Q16531_Q96SW2

Regulation collected from pathway and interaction resources:
1. DCAF1 (DDB1- and CUL4-associated factor 1) activates CRBN+CUL4A+DDB1+RBX1 [SIGNOR; PMID 18332868, 22570418, 25026211]
2. DCAF4 (DDB1- and CUL4-associated factor 4) activates CRBN+CUL4A+DDB1+RBX1 [SIGNOR; PMID 30945288, 32014991]
3. DTL (Denticleless protein homolog) activates CRBN+CUL4A+DDB1+RBX1 [SIGNOR; PMID 24962565, 27906959]
4. DCAF11 (DDB1- and CUL4-associated factor 11) activates CRBN+CUL4A+DDB1+RBX1 [SIGNOR; PMID 31409866]
5. DCAF12 (DDB1- and CUL4-associated factor 12) activates CRBN+CUL4A+DDB1+RBX1 [SIGNOR; PMID 31267705]
6. PHIP (PH-interacting protein) activates CRBN+CUL4A+DDB1+RBX1 [SIGNOR; PMID 30018425]
7. TRPC4AP (Short transient receptor potential channel 4-associated protein) activates CRBN+CUL4A+DDB1+RBX1 [SIGNOR; PMID 20551172]

Intercellular roles and location: intracellular